Ligand: leptin (LEP)
Organism: Homo sapiens

Receptors in cell-cell communication lists:
- LEPR (Leptin receptor): listed by Kirouac 2010